MNXR169190: reaction in the MetaNetX namespace

Reaction: GDP (MNXM1103285) + a ganglioside Fuc-GD1b (MNXM163278) + H(+) (MNXM1) = GDP-beta-L-fucose (MNXM1364176) + a ganglioside GD1b (MNXM152664)
Mass and charge balanced.
Compounds:
- GDP (MNXM1103285; chebi:58189), C10H12N5O11P2, charge -3, SMILES NC1=NC2=C(N=CN2[C@@H]2O[C@H](COP(=O)([O-])OP(=O)([O-])[O-])[C@@H](O)[C@H]2O)C(=O)N1
- a ganglioside Fuc-GD1b (MNXM163278; chebi:90265), C58H92N4O43*2, charge -2, SMILES [*]C(=O)N[C@@H](CO[C@@H]1O[C@H](CO)[C@@H](O[C@@H]2O[C@H](CO)[C@H](O[C@@H]3O[C@H](CO)[C@H](O)[C@H](O[C@@H]4O[C@H](CO)[C@H](O)[C@H](O)[C@H]4O[C@@H]4O[C@@H](C)[C@@H](O)[C@@H](O)[C@@H]4O)[C@H]3NC(C)=O)[C@H](O[C@]3(C(=O)[O-])C[C@H](O)[C@@H](NC(C)=O)[C@H]([C@H](O)[C@@H](CO)O[C@]4(C(=O)[O-])C[C@H](O)[C@@H](NC(C)=O)[C@H]([C@H](O)[C@H](O)CO)O4)O3)[C@H]2O)[C@H](O)[C@H]1O)[C@@H]([*])O
- H(+) (MNXM1; mnx:PROTON), H, charge 1, SMILES [H+]
- GDP-beta-L-fucose (MNXM1364176; chebi:57273), C16H23N5O15P2, charge -2, SMILES C[C@@H]1O[C@H](OP(=O)([O-])OP(=O)([O-])OC[C@H]2O[C@@H](N3C=NC4=C3N=C(N)NC4=O)[C@H](O)[C@@H]2O)[C@@H](O)[C@H](O)[C@@H]1O
- a ganglioside GD1b (MNXM152664; chebi:82939), C52H82N4O39*2, charge -2, SMILES [*]C(=O)N[C@@H](CO[C@@H]1O[C@H](CO)[C@@H](O[C@@H]2O[C@H](CO)[C@H](O[C@@H]3O[C@H](CO)[C@H](O)[C@H](O[C@@H]4O[C@H](CO)[C@H](O)[C@H](O)[C@H]4O)[C@H]3NC(C)=O)[C@H](O[C@]3(C(=O)[O-])C[C@H](O)[C@@H](NC(C)=O)[C@H]([C@H](O)[C@@H](CO)O[C@]4(C(=O)[O-])C[C@H](O)[C@@H](NC(C)=O)[C@H]([C@H](O)[C@H](O)CO)O4)O3)[C@H]2O)[C@H](O)[C@H]1O)[C@@H]([*])O

The same reaction in each source database:
- Rhea 48324: a ganglioside GD1b + GDP-beta-L-fucose = a ganglioside Fuc-GD1b + GDP + H(+)
